Ortholog: F-box protein 28
KEGG ortholog K10306
Symbol: FBXO28

## Diseases
* Early infantile epileptic encephalopathy (H00606)

## Functional classification
* KEGG Orthology (KO) > Brite Hierarchies > Protein families: genetic information processing > Ubiquitin system
* Ubiquitin system > Ubiquitin ligases (E3) > Multi subunit type E3 > SCF complex > Target recognizing subunit (F-box)

## Genes in model organisms
* Homo sapiens (human): FBXO28
* Mus musculus (house mouse): Fbxo28
* Drosophila melanogaster (fruit fly): dmpd, pall
* Rattus norvegicus (rat): Fbxo28
* Danio rerio (zebrafish): fbxo28

## References
* Gorrepati KDD et al. An SCF(FBXO28) E3 Ligase Protects Pancreatic beta-Cells from Apoptosis. Int J Mol Sci 19:E975 (2018) PMID:29587369
